Choline dehydrogenase, mitochondrial (Choline dehydrogenase, CHDH, UniProt E1BES2)

Organism: not recorded
EC: 1.1.99.1

Reactions catalysed
Choline + Acceptor => Betaine aldehyde + Reduced acceptor
Choline + Acceptor => Betaine + Reduced acceptor